Caption: (a) The IDO-1 pathway. (b) the THO pathway.
Paper: Circulating Antibodies to IDO/THO Pathway Metabolites in Alzheimer's Disease. S. Duleu, et al. Int J Alzheimers Dis. 2010;2010:501541. PMC2915656, F1
Pathway figure: The IDO-1 pathway
